Target: ZNF321P
Organism: Homo sapiens
Identifier: Q8N8H1
Protein name: Putative protein ZNF321

Regulation collected from pathway and interaction resources:
- E2F4 (Transcription factor E2F4) regulates transcription of ZNF321P [HTRIdb; PMID 17531812]

Intercellular roles and location: intracellular